tetrapropylammonium
Homo sapiens, Comparative Toxicogenomics Database, MeSH C052377

Interactions in context:
- tetrapropylammonium inhibits the reaction [SLC47A1 protein affects the uptake of Paraquat] (PMID 17495125)
- tetrapropylammonium inhibits the reaction [SLC47A1 protein results in increased uptake of 1-Methyl-4-phenylpyridinium] (PMID 22419765)
